Pathway figure: NF-E2 p45-related factor 2 (NRF2) transcription pathway and evaluation of potential biomarkers in Friedreich’s ataxia
Paper: The NRF2 Signaling Network Defines Clinical Biomarkers and Therapeutic Opportunity in Friedreich’s Ataxia. Piergiorgio La Rosa, et al. Int J Mol Sci. 2020 Feb;21(3):916. PMC7037688, F2
Possible Homo sapiens genes, matched automatically to the figure's text: CUL3, GPX4, PDLIM1, NCF2, FXN

Caption: Regulation of NF-E2 p45-related factor 2 (NRF2) transcription pathway and evaluation of potential biomarkers in Friedreich’s ataxia. (A) In normal conditions, NRF2 is located in the cytoplasm and complexed to a Kelch-like ECH-associated protein 1 (KEAP1) homodimer, which in conjunction with Cullin3 (CUL3) determines the sequential addition of ubiquitin (Ub) monomers, leading to NRF2 polyubiquitination and proteasome-mediated degradation. (B) Upon ROS and/or specific compounds mediated induction, conformational changes in KEAP1 structure disrupt KEAP1 interaction with the NRF2 Neh2 domain DLG motif, impairing NRF2 polyubiquitination. This allows newly synthesized NRF2 to escape the degradation process and to migrate into the nucleus. (C) In the nucleus, NRF2 induces the antioxidant responsive element (ARE)-dependent transcription of specific genes whose expression significantly ameliorates the cellular defects.
